3beta,14beta,21-trihydroxy-5beta-pregnane-20-one (cpd46776) in ModelSEED biochemistry

formula C21H34O4, charge 0, mass 350.497; SMILES C[C@]12CC[C@H](O)C[C@H]1CC[C@@H]1[C@@H]2CC[C@]2(C)[C@@H](C(=O)CO)CC[C@]12O; InChIKey JDRASYJDBQMJOH-NOMSFGAGSA-N

Synonyms: 5beta-pregnane-3beta,14beta,21-triol-20-one

MetaCyc CPD-22588

Formed in:
- O2 + Reduced flavin + 5beta-pregnane-3beta,14beta-diol-20-one <=> H2O + H+ + Flavin + 3beta,14beta,21-trihydroxy-5beta-pregnane-20-one (rxn58097)
Consumed in:
- Malonyl-CoA + 3beta,14beta,21-trihydroxy-5beta-pregnane-20-one <=> CoA + 3beta,14beta-dihydroxy-5beta-pregnane-20-one-21-O-malonylhemiester (rxn57239)